Lysyl-tRNA synthetase, heat inducible (lysU, b4129, UniProt P0A8N5); also called Lysine--tRNA ligase, LysRS

Organism: Escherichia coli K-12 MG1655
EC: 6.1.1.6
Location: Cytoplasm
General function: Involved in nucleotide binding
Specific function: Also can synthesize a number of adenyl dinucleotides (in particular AppppA). These dinucleotides have been proposed to act as modulators of the heat-shock response and stress response

Reactions
Adenosine triphosphate + L-Lysine + tRNA(Lys) <=> Adenosine monophosphate + Pyrophosphate + L-Lysyl-tRNA
L-Lysine + Adenosine triphosphate + Hydrogen ion + tRNA(Lys) => Adenosine monophosphate + Pyrophosphate + L-Lysyl-tRNA
Adenosine triphosphate + L-Lysine + tRNA(Lys) => Adenosine monophosphate + L-Lysine-tRNA (Lys) + Pyrophosphate

Metabolites
Adenosine monophosphate; Adenosine triphosphate; Diadenosine tetraphosphate; Diadenosine triphosphate; Hydrogen ion; L-Lysine; L-Lysyl-tRNA; Pyrophosphate

Gene Ontology
Component: cell part; cytoplasm; intracellular part
Function: adenyl nucleotide binding; adenyl ribonucleotide binding; aminoacyl-tRNA ligase activity; ATP binding; binding; catalytic activity; ligase activity; ligase activity, forming aminoacyl-tRNA and related compounds; ligase activity, forming carbon-oxygen bonds; lysine-tRNA ligase activity; nucleic acid binding; nucleoside binding; nucleotide binding; purine nucleoside binding
Process: biosynthetic process; cellular macromolecule biosynthetic process; cellular macromolecule metabolic process; lysyl-tRNA aminoacylation; macromolecule biosynthetic process; macromolecule metabolic process; metabolic process; ncRNA metabolic process; RNA metabolic process; translation; tRNA aminoacylation; tRNA aminoacylation for protein translation; tRNA metabolic process

References
PMID 9278503, PMID 7610040, PMID 2188953, PMID 10913247, PMID 16738553, PMID 2183178, PMID 7735833, PMID 18723842